Folate biosynthesis enzymes
Class: protein

Members:
1. Plasmodium falciparum bifunctional dihydrofolate reductase-thymidylate synthase
2. Plasmodium falciparum hydroxymethyldihydropterin pyrophosphokinase-dihydropteroate synthase
3. Plasmodium falciparum serine hydroxymethyltransferase